Reaction: 5-phospho-alpha-D-ribose 1-diphosphate + ATP + imidazole-4-acetate = diphosphate + ADP + 1-(5-Phosphoribosyl)imidazole-4-acetate + phosphate
Not balanced or not checked.

The same reaction in each source database:
- ModelSEED: ATP + PRPP + 4-Imidazoleacetate = ADP + Phosphate + PPi + 1-(5-Phosphoribosyl)imidazole-4-acetate

Names: imidazoleacetate--phosphoribosyldiphosphate ligase
EC numbers: 6.3.4.8 (imidazoleacetate--phosphoribosyldiphosphate ligase)
Source identifiers: ModelSEED rxn43695
MetaNetX MNXR185313
